SDCCAG8: pathway-derived functional interactions
Reactome functional interaction network. Organism: Homo sapiens.

SDCCAG8 acts on [catalysis] RAB8A.
SDCCAG8 is acted on by [activation] SEPTIN2.
SDCCAG8 is acted on by [catalysis, same complex, shared input] PLK1.
SDCCAG8 is functionally linked, without direction, to [same complex, shared input] AHI1, AJUBA, B9D1, B9D2, BORA, C2CD3, CC2D2A, CEP164, CEP83, CEP89, FBF1, HMMR, MARK4, MKS1, MZT1, MZT2A, MZT2B, NEDD1, NME7, NPHP1, NPHP4, NUMA1, RAB11A, RAB3IP, RPGRIP1L, SCLT1, TCTN1, TCTN2, TCTN3, TMEM216, TMEM67, TPX2, TTBK2, TUBG1, TUBG2, TUBGCP2, TUBGCP3, TUBGCP4, TUBGCP5, TUBGCP6.
SDCCAG8 is functionally linked, without direction, to [same complex] ACTR1A, AKAP9, ALMS1, AURKA, CCP110, CDK1, CDK5RAP2, CEP131, CEP135, CEP152, CEP162, CEP192, CEP250, CEP290, CEP41, CEP43, CEP57, CEP63, CEP70, CEP72, CEP76, CEP78, CEP97, CETN2, CKAP5, CLASP1, CNTRL, CPAP, CSNK1D, CSNK1E, DCTN1, DCTN2, DCTN3, DYNC1H1, DYNC1I2, DYNLL1, HAUS1, HAUS2, HAUS3, HAUS4, HAUS5, HAUS6, HAUS7, HAUS8, HSP90AA1, IQCB1, KIF24, MAPRE1, NDE1, NEK2, NINL, ODF2, OFD1, PAFAH1B1, PCM1, PCNT, PLK4, PPP2R1A, PRKACA, PRKAR2B, SFI1, SSNA1, TUBA1A, TUBA4A, TUBB, TUBB4A, TUBB4B, YWHAE, YWHAG.